Regulon: SufR regulon
Organism: Synechococcus sp. WH 8102
Source: RegPrecise 3
Regulator type: Transcription factor
Regulation mode: repressor
Size: 6 genes in 2 operons
Method: comparative genomics reconstruction; positions are relative to the first gene's start codon
Biological process: Iron-sulfur cluster biogenesis
Effector: Iron-sulfur cluster redox state
Regulator family: [Other]
Regulator locus tag: SYNW0317
Regulog: SufR - Cyanobacteria

Regulated operons:
- ftrC-sufB-sufC-sufD-sufS. Site: TAAGGAAACCAGGTCGTTTCGTAA at -39 (score 4.9). Genes: ftrC (SYNW0318): Ferredoxin thioredoxin reductase catalytic chain; sufB (SYNW0319): Iron-sulfur assembly protein; sufC (SYNW0320): Iron-sulfur assembly ATPase; sufD (SYNW0321): Iron-sulfur assembly protein; sufS (SYNW0322): Cysteine desulfurase (EC 2.8.1.7).
- sufR. Site: TTACGAAACGACCTGGTTTCCTTA at -68 (score 4.9). Genes: sufR (SYNW0317): Iron-sulfur cluster biogenesis regulator SufR in Cyanobacteria.
